E-cadherin signaling events

Organism: Homo sapiens
Source: NCI-Nature Pathway Interaction Database ecadherin_1_pathway

Steps (the source gives no order):

Step 1. Complex assembly
Inputs: E-cadherin/beta catenin-gamma catenin
Takes place in: integral to membrane
Where:
  E-cadherin/beta catenin-gamma catenin = complex of E-cadherin (CDH1), beta catenin-gamma catenin
  beta catenin-gamma catenin = any of beta catenin (CTNNB1), gamma catenin (JUP)

Step 2. Complex assembly
Inputs: E-cadherin/beta catenin {form 1}
Takes place in: basolateral plasma membrane
Where:
  E-cadherin/beta catenin {form 1} = complex of E-cadherin (CDH1), beta catenin (CTNNB1)

Participating genes (3): CDH1, CTNNB1, JUP